Immunoglobulin lambda-1 light chain
Type: protein
Organism: Homo sapiens
Identifier: P0DOX8
Protein name: Immunoglobulin lambda-1 light chain

Targets:
- Immunoglobulin lambda-1 light chain is a component of BCR-Dl (complex). PMID 20176268
- Immunoglobulin lambda-1 light chain is a component of BCR-Ml (complex). PMID 32323265